A KEGG ortholog group

Functional classification:
  KEGG Orthology (KO) > Not Included in Pathway or Brite > Unclassified: signaling and cellular processes > Signaling proteins

This ortholog is CBS domain-containing protein.
KEGG ortholog K07182

Genes in model organisms:
  Pseudomonas aeruginosa PAO1: PA3233

Cross-references:
  COG: COG2905
